MNXR168910: reaction in the MetaNetX namespace

Reaction: 2 reduced [adrenodoxin] + alfacalcidol + O2 = 2 oxidized [adrenodoxin] + calcitriol + H2O
Not balanced or not checked.

The same reaction in each source database:
- Rhea 46592: alfacalcidol + 2 reduced [adrenodoxin] + O2 + 2 H(+) = calcitriol + 2 oxidized [adrenodoxin] + H2O
